dihydrostreptomycin-6-phosphate 3'alpha-kinase
EC 2.7.1.88
Class: Transferases > Transferring phosphorus-containing groups > Phosphotransferases with an alcohol group as acceptor
Systematic name: ATP:dihydrostreptomycin-6-phosphate 3'alpha-phosphotransferase
Also called: dihydrostreptomycin 6-phosphate kinase (phosphorylating); ATP:dihydrostreptomycin-6-P 3'alpha-phosphotransferase

## Reaction
* ATP + dihydrostreptomycin 6-phosphate = ADP + dihydrostreptomycin 3'alpha,6-bisphosphate

## Reactions in KEGG
* ATP + Dihydrostreptomycin 6-phosphate <=> ADP + Dihydrostreptomycin 3'alpha,6-bisphosphate (R03395)

## Substrates
* ATP; dihydrostreptomycin 6-phosphate

## Products
* ADP; dihydrostreptomycin 3'alpha,6-bisphosphate

## Comment
* 3'-Deoxydihydrostreptomycin 6-phosphate can also act as acceptor.

## History
* EC 2.7.1.88 created 1976

## References
* Walker JB and Skorvaga M. Phosphorylation of streptomycin and dihydrostreptomycin by Streptomyces. Enzymatic synthesis of different diphosphorylated derivatives. J Biol Chem 248:2435-40 (1973) PMID:4121456
